phosphoramidon biosynthetic gene cluster from Streptomyces mozunensis (MIBiG BGC0002573)

Organism: Streptomyces mozunensis (NCBI taxon 2577050)
Biosynthetic class: other
Locus: MK644118.1, positions 1-7021. Evidence linking the locus to the compound: Heterologous expression; Knock-out studies
Annotation: completeness unknown, quality questionable.

Compounds
- phosphoramidon: SMILES C[C@@H]1[C@@H]([C@H]([C@@H]([C@@H](O1)OP(=O)(N[C@@H](CC(C)C)C(=O)N[C@@H](CC2=CNC3=CC=CC=C32)C(=O)O)O)O)O)O; database ids npatlas:NPA021178

Genes, in cluster order
- talE (QCR99099.1; 712 aa, + strand): TalE. predicted role: biosynthetic, additional; domains PPDK_N
- talD (QCR99100.1; 451 aa, + strand): TalD. predicted role: biosynthetic; domains bacilysin
- talC (QCR99101.1; 379 aa, + strand): TalC. predicted role: biosynthetic, additional; domains MGT
- talB (QCR99102.1; 405 aa, - strand): TalB. predicted role: transport
- talA (QCR99103.1; 168 aa, + strand): TalA. predicted role: regulatory

References: PMID 31057776, doi:10.1039/c9sc00641a